proline dehydrogenase (Aldehyde dehydrogenase 2, mitochondrial, ALD2, UniProt P32872)

Organism: Saccharomyces cerevisiae
EC: 1.2.1.3
Copies in the complex: 2

Reactions catalysed:
L-Glutamic γ-semialdehyde + NAD + Water => 2 Hydrogen Ion + NADH + L-Glutamic acid
L-Proline + Ubiquinone-1 => Hydrogen Ion + Ubiquinol-1 + 1-Pyrroline-5-carboxylic acid